Organism: Homo sapiens
Source: UniProt family, family

Members (11):
- ERP27, P4HB, PDIA2, PDIA3, PDIA4, PDIA5, PDIA6, PDILT, TMX3, TXNDC11, TXNDC5

Category: Protein disulfide isomerase